Automatic matches of the figure's words to Homo sapiens gene names (unchecked): CYP51A1

Caption: Biosynthetic pathway for ergosterol in C. albicans. Note that two alternative pathways for conversion of lanosterol to fecosterol exist. Abbreviations: 4,4-DZ, 4,4-dimethylzymosterol; 24-Methylene DHL, 24-methylene-24,25-dihydrolanosterol; 4,4-DF, 4,4-dimethylfecosterol.
Paper: Formation of Azole-Resistant Candida albicans by Mutation of Sterol 14-Demethylase P450. Kentaro Asai, et al. Antimicrob Agents Chemother. 1999 May;43(5):1163-1169. PMC89127, F1
Pathway figure: Biosynthetic pathway for ergosterol in C
